Caption: Potential contributors to the electrophysiology of the signaling endosome. It remains to be determined whether the V-ATPase and Nox enzymes operate in the same or different populations of vesicles. If they are present in the same compartment, the balance between superoxide production by Nox and proton accumulation by all potential mechanisms (V-ATPase, proton channels, Na+/H+ exchange, Cl−/H+ antiport) may determine both the pH and the redox state of the compartment. Control of the microenvironment of the signaling endosome may be critical to proper processing of endocytosed proteins and subsequent signal transduction. Rapid superoxide production associated with alkalinization of the vesicle lumen could allow significant accumulation of superoxide, which may then leave the endosome via an anion conductance. This mechanism may provide a controlled pathway for cytoplasmic ROS signaling by superoxide that is independent of H2O2 production.
Paper: Electrophysiology of Reactive Oxygen Production in Signaling Endosomes. Fred S. Lamb, et al. Antioxid Redox Signal. 2009 Jun;11(6):1335-1347. PMC2872256, F5
Pathway figure: Potential contributors to the electrophysiology of the signaling endosome
